A lipid-related gene of Arabidopsis thaliana (LIPID MAPS Proteome Database).

Summary: Annexins are a family of calcium dependent membrane binding proteins though to be involved in Golgi mediated secretion. This is one of four annexins identified in Arabidopsis.
Disruption Phenotype: Plants are hypersensitive to osmotic stress and abscisic acid (ABA) during germination and early seedling growth. {ECO:0000269 PubMed:15161963}.
Function: May be involved in osmotic stress and abscisic acid signaling in a calcium-dependent manner. {ECO:0000269 PubMed:15161963}.
Induction: Up-regulated by salt, osmotic and oxidative stresses. Up-regulated by abscisic acid (ABA) and salicylic acid (SA). Down- regulated by heat shock and dehydration stresses. {ECO:0000269 PubMed:15161963, ECO:0000269 PubMed:16531057}.
Similarity: Belongs to the annexin (TC 1.A.31.1) family. {ECO:0000305}.
Similarity: Contains 3 annexin repeats. {ECO:0000305}.
Tissue Specificity: Expressed mainly in roots and flowers. Lower in stems and leaves. {ECO:0000269 PubMed:11457958}.
GO function: calcium ion binding (IEA); calcium-dependent phospholipid binding (IEA)
GO process: response to abscisic acid (IMP); response to cold (IEP); response to heat (IEP); response to osmotic stress (IMP); response to salt stress (IEP); response to water deprivation (IEP)
GO component: plasmodesma (IDA)
Domains: Annexin; Annexin_repeat

Together, these records describe ANNAT4, annexin D4 (Arabidopsis thaliana).